Compound: Sumatriptan
KEGG compound C07319

[Properties]
Formula: C14H21N3O2S
Exact mass: 295.1354
Mol weight: 295.40

[Comment]
Same as: D00451

[Cross-references]
CAS: 103628-46-2
PubChem: 9527
ChEBI: 10650
J-GLOBAL: J128.634J
